Type: protein
Organism: Homo sapiens

Targets:
1. [this protein] up-regulates the quantity of sodium(1+) (chemical) by relocalization. PMID 31507243
2. [this protein] down-regulates the quantity of hydron (chemical) by relocalization. PMID 31507243

Regulator: SLC9A9
Identifier: Q8IVB4
Protein name: Sodium/hydrogen exchanger 9